Pathway: 7-cyano-7-deazaguanine biosynthesis
Organism: Salmonella enteritidis PT4 (strain P125109)

Class: Purine metabolism

Member: 7-cyano-7-deazaguanine synthase, gene queC (SEN0437), UniProt B5QU45, EC 6.3.4.20
  7-carboxy-7-carbaguanine + NH4(+) + 2 ATP => 7-cyano-7-carbaguanine + 2 AMP + 2 diphosphate + 2 H(+) [RHEA:27982]
  7-carboxy-7-carbaguanine + ATP + H(+) => 7-carboxyadenylyl-7-carbaguanine + diphosphate [RHEA:85175]
  7-carboxyadenylyl-7-carbaguanine + NH4(+) => 7-amido-7-carbaguanine + AMP + 2 H(+) [RHEA:85179]
  7-amido-7-carbaguanine + ATP => 7-iminomethyladenylyl-7-carbaguanine + diphosphate [RHEA:85183]
  7-iminomethyladenylyl-7-carbaguanine => 7-cyano-7-carbaguanine + AMP + H(+) [RHEA:85187]
  Cofactors: Zn(2+)
  Function: Catalyzes the ATP-dependent conversion of 7-carboxy-7-deazaguanine (CDG) to 7-cyano-7-deazaguanine (preQ(0)).
  Evidence for the pathway: by sequence model
